Compound: epi-Tulipinolide
KEGG compound C09566

Properties
Formula: C17H22O4
Exact mass: 290.1518
Mol weight: 290.35

Classification
Phytochemical compounds > Terpenoids > Sesquiterpenoids (C15) > Germacrenes

Cross-references
CAS: 24164-13-4
PubChem: 11757
KNApSAcK: C00003379
NIKKAJI: J17.111E
